Organism: Rattus norvegicus
Source: CORUM 5.0

Subunits:
Dlg3
Gucy1a2

Complex: Dlg3-Gucy1a2 complex